FTL (ferritin, light polypeptide)
Signalling relations curated in SPIKE. Organism: Homo sapiens.

- Member of: Ferritin (complex)
- Upstream: NFE2L2 regulates (effect not stated) FTL by transcription regulation [Hintze 2005, PMID 16217041]
- Interacts with: FTL (Y2H) [PMID 16169070]; FTL (Y2H) [PMID 16169070]; PTN (IP) [PMID 16169070, 16713569]; FTH1 (IP) [PMID 16169070, 16189514]; MAP3K12 (IP) [PMID 16169070]; GADD45A (IP) [PMID 16169070]; SMAD9 (IP) [PMID 15231748, 16189514]; NAMPT (IP) [PMID 18486613]; MPHOSPH6 (IP) [PMID 16189514]; TAF10 (IP) [PMID 16169070]